Caption: Bacteria contribute to prostate cancer development by synthesizing genotoxins (e.g., colibactin) and androgens (e.g., DHEA, testosterone), inducing chronic inflammation and oxidative stress (ROS, RNS, TNF), leading to DNA strand breaks. This mechanism promotes tumor formation in organs like the bladder and prostate, highlighting bacterial‐induced carcinogenesis pathways
Paper: A Narrative Review on Unravelling Bacterial‐Mediated Carcinogenesis and Possible Alternative Treatment Strategies. Md Sohel, et al. Biomed Res Int. 2026;2026(NA). PMC13054683, F7
Pathway figure: Bacteria contribute to prostate cancer development by synthesizing genotoxins (e
